A compound

## Properties
  Formula: C12H6Cl4O
  Exact mass: 305.9173
  Mol weight: 307.98

This compound is 4-Hydroxy-2',3,5,5'-tetrachlorobiphenyl.
KEGG compound C15248
Also called: 2',3,5,5'-Tetrachloro-4-biphenylol

## Cross-references
  PubChem: 17396245
  ChEBI: 79750
  NIKKAJI: J1.124.383E
